SynGO synapse annotation of Lpar1
GO-CAM causal activity model. Organism: Rattus norvegicus.
Rationale: Fig.1: "Expression pattern of LPA1 in the HN supports a role for lysophospholipids in the control of synaptic neurotransmission" - "Three-dimensional reconstructions agreed with a cytoplasmic and membrane localization of LPA1 in perikarya and main dendritic branches of HMNs (Fig 1E and 1F). Triple immunofluorescence for LPA1, SMI32, and the vesicular glutamate (VGLUT2) or GABA (VGAT) transporters as synaptic markers confirmed that LPA1-ir puncta were colocalizing with excitatory (VGLUT2-ir) or inhibitory (VGAT-ir) presynaptic structures (Fig 1G, 1H, 1J, and 1K). Both excitatory and inhibitory inputs were also found apposed to SMI32-ir neuropil or somata coexpressing LPA1 (Fig 1H and 1I). Although LPA1 expression in other neural cell types is not excluded, this expression pattern supports pre and/or postsynaptic roles of LPA1 at the main excitatory and inhibitory inputs on HMNs, suggesting a potential contribution of LPA to motoneuron physiology." Fig.3: "Presynaptic LPA signaling induces excitatory STD" - "Confocal images of the HN obtained from P7 rats processed by triple immunolabeling for LPA1, VGLUT2 and the presynaptic active zone (a.z.) marker Munc13-1. Note triple colocalizations within the boxed areas. (G) 3-D reconstruction showing LPA1 expression in the presynaptic a.z. of a glutamatergic bouton. Note that LPA-ir colocalizes with Munc13-1 and with a VGLUT2-ir SVs pool in the three planes." 9/7/2018 Pim - I cannot find a statement on the pre of postsynaptic localization of LPAR1. Term 'synapse (GO:0045202)' was selected.. Experimental description: - "Multiple immunolabeling confocal images of the HN from P7 rats showing a close relationship between LPA1-ir patches and structures expressing the nonphosphorylated form of neurofilament H"
Gene products: Lpar1

Annotated activities:
1. activity of Lpar1 [PMID 25996636]
   occurs in: presynaptic membrane (part of glutamatergic synapse (part of medulla oblongata)) [PMID 25996636]